A KEGG ortholog group

Reactions catalysed:
  L-threo-3-Methylaspartate <=> L-Glutamate (R00262)

Pathways:
  Glyoxylate and dicarboxylate metabolism (map00630)
  C5-Branched dibasic acid metabolism (map00660)
  Metabolic pathways (map01100)
  Microbial metabolism in diverse environments (map01120)
  Carbon metabolism (map01200)

Modules:
  Methylaspartate cycle (M00740)

Functional classification:
  Enzymes > 5. Isomerases > 5.4  Intramolecular transferases > 5.4.99  Transferring other groups > 5.4.99.1  methylaspartate mutase

Name of this ortholog: methylaspartate mutase epsilon subunit
KEGG ortholog K19268
Symbol: glmE, mutE, mamB
EC: 5.4.99.1

Cross-references:
  GO: 0050097

References:
  Zelder O et al. Characterization of the coenzyme-B12-dependent glutamate mutase from Clostridium cochlearium produced in Escherichia coli. Eur J Biochem 226:577-85 (1994) PMID:7880251
  Khomyakova M et al. A methylaspartate cycle in haloarchaea. Science 331:334-7 (2011) doi:10.1126/science.1196544
